NFKB signaling pathway and its regulation by influenza virus
Influenza Viral Manipulation of Sphingolipid Metabolism and Signaling to Modulate Host Defense System. Madhuvanthi Vijayan, et al. Scientifica (Cairo). 2014;2014:793815. PMC3920843, F4

NF-κB signaling pathway and its regulation by influenza virus. (a) The canonical pathway involves activation of the IKK complex, IKK-mediated IκBα phosphorylation, and subsequent degradation, resulting in nuclear translocation of the heterodimer RelA(p65)/p50. (b) The noncanonical pathway is dependent on phosphorylation-induced p100 processing. This leads to activation/translocation of the RelB/p52 complex. (c) Influenza virus activates the NF-κB pathway to facilitate the amplification of vRNAs and production of progeny viruses. Newly synthesized influenza viral proteins antagonize the activation of NF-κB signaling and inhibit the function of antiviral proteins or immunoregulatory molecules induced by the pathway.

Possible Homo sapiens genes, matched automatically to the figure's text: IKBKB, CHUK, RELB, IKBKG, NFKB1, RELA, NFKBIA
